Olfr1270 (MGI:MGI:3031104)
Organism: Mus musculus
Type: Gene Ontology causal activity model

Annotated activities:
- Or4b1 acts causally upstream of or within G protein-coupled receptor signaling pathway [sequence alignment: PMID 14611657]
- Or4b1 acts causally upstream of or within sensory perception of smell [sequence alignment: PMID 14611657]
- Or4b1 has olfactory receptor activity [sequence alignment: PMID 14611657]
Other statements:
- Or4b1 (located in membrane) [sequence alignment: PMID 14611657]